Caption: Forty-four metabolites that increase during fasting include antioxidants, organic acids and signalling-related compounds. Non-targeted comprehensive metabolomics of whole blood detected increases of one-third (44) of metabolites identified during 58 h of fasting. In addition to metabolites for energy production, antioxidative metabolites were identified as fasting markers, which may combat oxidative stress resulting from enhanced mitochondrial activity. Moreover, signalling metabolites would contribute for remodelling of metabolic homeostasis during fasting. See the text for details. Abbreviations: ET; ergothioneine, OA; ophthalmic acid, PPP; pentose phosphate pathway, 3-HB; 3-hydroxybutyrate and 2-OG; 2-oxoglutarate.
Paper: Metabolomics of human fasting: new insights about old questions. Hiroshi Kondoh, et al. Open Biol. 2020 Sep;10(9):200176. PMC7536077, F2
Pathway figure: Forty-four metabolites that increase during fasting include antioxidants, organic acids and signalling-related compounds
